Events in order:
1. Molecular initiating event: Decrease, Coupling of oxidative phosphorylation [cellular level]
2. Key event: Decrease, Adenosine triphosphate pool [cellular level]
3. Key event: Increase, Cell injury/death [cellular level]
4. Adverse outcome: Decrease, Growth [individual level]

Causal links:
- Decrease, Coupling of oxidative phosphorylation leads to Decrease, Adenosine triphosphate pool (adjacent, evidence moderate)
- Decrease, Adenosine triphosphate pool leads to Increase, Cell injury/death (adjacent, evidence moderate)
- Increase, Cell injury/death leads to Decrease, Growth (adjacent, evidence moderate)

Name: Uncoupling of oxidative phosphorylation leading to growth inhibition via ATP depletion associated cell death
Adverse outcome pathway 264, AOP-Wiki. Short name: Uncoupling of OXPHOS leading to growth inhibition via ATP depletion associated cell death
OECD status: Under Development

Abstract:
Uncoupling of oxidative phosphorylation (OXPHOS) is a well-known mechanism of action of many chemicals. Mitochondrial uncoupler-mediated energetic dysfunction is known to affect growth, a critical process in most organisms and a chronic toxicity endpoint included in many OECD test guidelines. This adverse outcome pathway (AOP) causally links uncoupling of OXPHOS to growth inhibition, through ATP depletion and reduced cell proliferation as the intermediate key events (KEs), with strong weight of evidence support. The AOP is generalized to reflect its expected applicability to a broad range of taxa, ranging from microalga to human. Three out of four KEs included can be quantified using high-throughput methods, making this AOP particularly useful for screening, prioritization and hazard assessment of mitochondrial uncouplers as potential growth inhibiting chemicals. This AOP is of high regulatory relevance, as it is considered applicable to both human health and ecological risk assessments. The AOP also forms the core of a larger AOP network addressing uncoupling of OXPHOS mediated growth inhibition (AOP 263-268).

Background:
The mitochondrial OXPHOS machinery is a key physiological process responsible for producing the primary cellular energy, adenosine triphosphate (ATP). During OXPHOS, a series of redox reactions (oxidation) are mediated by protein complexes in an electron transport chain to create a protonmotive force (PMF) across the inner mitochondrial membrane (Liberman 1969). The PMF acts as a driving force of ATP synthesis through phosphorylation of adenosine diphosphate (ADP). Mitochondrial oxidation and phosphorylation are coupled to ensure continuous ATP supply for various physiological processes. A number of chemicals can bind to the inner mitochondrial membrane and dissipate the PMF, thus leading to uncoupling of OXPHOS and reduction in ATP synthetic efficiency. Classical “uncouplers” are normally protonophores with major characteristics of bulky hydrophobic moiety, an acid dissociable group and a strong electron-withdrawing group (Terada 1990). With the rapid development of in silico (Russom 1997; Schultz 1997; Naven 2012; Dreier 2019; Troger 2020) and in vitro (Escher 2002; Attene-Ramos 2013; Attene-Ramos 2015; Xia 2018) approaches, more and more uncouplers have been identified. However, their hazards to biota remain to be assessed. Uncoupling of OXPHOS can affect many ATP-dependent biological functions. In particular, cell proliferation as a major process to achieve organismal growth is positively correlated with the cellular ATP level and highly susceptible to energy depletion (Ramaiah 1964; Bonora 2012). Therefore, a link between uncoupling of OXPHOS and growth inhibition can be established with ATP depletion and reduced cell proliferation as the intermediate steps.

Evidence for chemical initiation (Decrease, Coupling of oxidative phosphorylation):
Decreased coupling of oxidative phosphorylation can be directly triggered by “uncouplers” as a molecular initiating event.
- Most of the chemical uncouplers are protonophores, a type of proton binders that can translocate protons across membranes. These protonophores share several common structural characteristics, such as bulky hydrophobic moiety, an acid dissociable group and a strong electron-withdrawing group (Terada 1990). Weak acids such as phenols, benzimidazoles and salicylic acids are considered potential protonophores.
- Classical uncouplers, such as carbonyl cyanide-p-trifluoromethoxyphenylhydrazone (FCCP), carbonyl cyanide m-chlorophenyl hydrazone (CCCP), 2,4-dinitrophenol (DNP), pentachlorophenol (PCP) and SF-6847 (Terada 1990).
- Newer uncouplers, such as triclosan (Shim 2016; Weatherly 2016), emodin (Sugiyama 2019), and hydroxylated polybrominated diphenyl ethers (PBDEs) (Legradi 2014) have been widely investigated in vertebrates.
- Computational predictions based on quantitative structure-activity relationships (Russom 1997; Schultz 1997; Naven 2012; Dreier 2019; Troger 2020) and in vitro high-throughput screening (Escher 2002; Attene-Ramos 2013; Attene-Ramos 2015; Xia 2018) have facilitated the identification and classification of potential uncouplers from a large list of chemicals.

Regulatory relevance (Decrease, Growth):
Growth is a regulatory relevant chronic toxicity endpoint for almost all organisms. Multiple OECD test guidelines have included growth either as a main endpoint of concern, or as an additional endpoint to be considered in the toxicity assessments. Relevant test guidelines include, but not only limited to:
-Test No. 201: Freshwater Alga and Cyanobacteria, Growth Inhibition Test
-Test No. 208: Terrestrial Plant Test: Seedling Emergence and Seedling Growth Test
-Test No. 211: Daphnia magna Reproduction Test
-Test No. 212: Fish, Short-term Toxicity Test on Embryo and Sac-Fry Stages
-Test No. 215: Fish, Juvenile Growth Test
-Test No. 221: Lemna sp. Growth Inhibition Test
-Test No. 228: Determination of Developmental Toxicity to Dipteran Dung Flies (Scathophaga stercoraria L. (Scathophagidae), Musca autumnalis De Geer (Muscidae))
-Test No. 241: The Larval Amphibian Growth and Development Assay (LAGDA)
-Test No. 407: Repeated Dose 28-day Oral Toxicity Study in Rodents
-Test No. 408: Repeated Dose 90-Day Oral Toxicity Study in Rodents
-Test No. 416: Two-Generation Reproduction Toxicity
-Test No. 422: Combined Repeated Dose Toxicity Study with the Reproduction/Developmental Toxicity Screening Test
-Test No. 443: Extended One-Generation Reproductive Toxicity Study
-Test No. 453: Combined Chronic Toxicity/Carcinogenicity Studies

Overall assessment:
The weight of evidence (WoE) assessment of the AOP was conducted based on the evolved Bradford-Hill considerations (Becker 2015) and according to the criteria in OECD’s Guidance Document for Developing and Assessing AOPs (OECD 2018). In terms of evidence for the essentiality of the key events, the MIE (Event 1446) and KE1 (Event 1771) were scored as high, whereas KE2 (Event 1821) was scored as moderate due to a lack of solid evidence to support its essentiality. The overall WoE of KER1 (Relationship 2203) is considered high, as strong biological plausibility, empirical evidence and fairly good quantitative understanding were evidenced from multiple studies. The overall WoE of KER2 (Relationship 2204) is considered moderate, due to high biological plausibility, acceptable empirical concordance and some biological understanding. The overall WoE of KER3 (Relationship 2205) is scored as moderate, mainly due to biological plausibility, but there is presently a lack of empirical evidence and quantitative understanding to further support causality. The AOP is considered applicable to a wide range of species as well as a broad domain of chemicals. The rationales for making these judgements will be discussed in detail in the following sections.

Domain of applicability:
The taxonomic application domain of the AOP potential covers all animals, plants and some microorganisms such as fungus and protists, as mitochondrial OXPHOS is highly conserved in eukaryotes (Roger 2017).
The life stage applicability domain of the AOP mainly contains embryos and juveniles, as growth is more relevant to developing organisms. It should be noted that fully grown adults are also susceptible to uncouplers, as tissue/organ (e.g., adipose tissue) growth and regeneration still occur in adults (Yun 2015; Demine 2019). Classical uncouplers such as 2,4-DNP have been reported to cause weight loss in adult humans (Grundlingh 2011). In fact, 2,4-DNP was sold for weight loss until its legal sale was banned over toxicity and abuse concerns (Baker 2020). These suggest that adults are in the applicability domain of this AOP.
The sex applicability domain of the AOP is unspecific, as the AOP is mainly targeting growth effects in sexually immature organisms and the KEs are therefore harmonized between male and females. However, male and females may have different sensitivities to OXPHOS uncoupling, as strategies for allocating energy for developmental processes may be gender specific (Demarest 2015).
The chemical applicability domain of the AOP mainly includes weak acids, such as phenols, benzimidazoles, N-phenylanthranilates, salicylanilides, phenylhydrazones, salicylic acids, acyldithiocarbazates, cumarines, and aromatic amines, which are well-known protonophoric uncouplers. Uncouplers typically have properties as both weak acids and hydrophobic substances. As weak acids, they are capable of gaining and losing an electron. As hydrophobic substances, they are capable of distributing a negative charge over a number of atoms (often by π-orbitals which delocalize a proton's charge when it attaches to the molecule), so that they can diffuse back and forth across the inner mitochondrial membrane in either the charged or uncharged state, thus moving protons back across the concentration gradient generated by the electron transport chain. Classical uncouplers, such as 2,4-dinitrophenol (2,4-DNP), carbonyl cyanide-p-trifluoromethoxyphenyl hydrazone (FCCP), carbonyl cyanide m-chlorophenyl hydrazone (CCCP), pentachlorophenol (PCP), 3,5-dichlorophenol (3,5-DCP), 6-sec-butyl-2,4-dinitrophenol (dinoseb), SF 6847 (3,5-di-t-butyl-4-hydroxybenzylidinemalononitrile) have been widely used as positive controls in (eco)toxicological tests, whereas the hazards of “new” uncouplers, such as triclosan, emodin and metabolites of polybrominated diphenyl ethers (PBDEs) are also under extensive assessments. Other types of uncouplers that are SH-reactive chemicals or hydrophobic ions may also be in the applicability domain of this AOP. A number of potential uncouplers have been identified by in silico (Russom 1997; Schultz 1997; Naven 2012; Dreier 2019; Troger 2020) and in vitro (Escher 2002; Attene-Ramos 2013; Attene-Ramos 2015; Xia 2018) approaches, and are considered in the chemical applicability domain of the AOP.

Known modulating factors:
Modulating Factor (MF) | Influence or Outcome | KER(s) involved
| |

Potential applications:
The present AOP has several potential applications. First, the AOP anchors a recognized endpoint of regulatory concern (i.e., growth), at least in OECD member countries, and is directly relevant for a number of OECD test guidelines (e.g., TG206, 208, 201, 210, 211, 212, 215, 221, 228, 241, 407, 408, 416, 422, 443 and 453). These guidelines cover a diversity of taxonomic groups including mammals, birds, fish, amphibians, terrestrial plants, aquatic plants and algae, and various invertebrates. Second, the AOP anchors an important molecular initiating event (e.g., uncoupling of oxidative phosphorylation) and can be used to support several initiatives (e.g., Tox21 and ToxCast) for identification of mitochondrial toxicants. The present AOP helps establish the utility of such assays for identifying chemicals with potential to cause growth impacts. Third, three out of four key events in this AOP can be measured using high-throughput in vitro assays, hence offering a tiered testing strategy (i.e., in silico→in vitro→in vivo) or integrated approaches to testing and assessment (IATA) for efficient screening, classification and assessment of potential mitochondrial uncouplers and growth-regulating chemicals. The key events can be considered as useful biomarkers in (eco)toxicological studies. However, it is not recommended to use a single key event (e.g., ATP level alone) as a biomarker for classification and hazard assessment of chemicals, as key events such as decreased ATP pool and cell proliferation can also be the consequences of other biological processes. A combined measurement of 2-3 key events can normally yield more reliable results. Finally, the quantitative relationships of the key events in this AOP have been relatively well defined, allowing it to be further developed into quantitative prediction models for higher tier assessments. This is a range of potential applications that were conceived during the development of the present AOP. However, it is neither an exhaustive list of potential applications, nor can explicit examples of these applications in practice be cited at this time.
We invite users of this AOP to share their applications of this AOP via the Discussion so that practical examples of use can be added.